Olfr1055 (MGI:MGI:3030889)
GO-CAM causal activity model. Organism: Mus musculus.

Annotated activities:
- Or8k53 acts causally upstream of or within G protein-coupled receptor signaling pathway [sequence alignment: PMID 14611657]
- Or8k53 acts causally upstream of or within sensory perception of smell [sequence alignment: PMID 14611657]
- Or8k53 has olfactory receptor activity [sequence alignment: PMID 14611657]
Other statements:
- Or8k53 (located in membrane) [sequence alignment: PMID 14611657]